2-Coumarinate (cpd03468) in ModelSEED biochemistry

formula C9H7O3, charge -1, mass 163.0; SMILES O=C([O-])/C=C\c1ccccc1O; InChIKey PMOWTIHVNWZYFI-WAYWQWQTSA-M

Synonyms: (2Z)-3-(2-hydroxyphenyl)acrylate; (2Z)-3-(2-hydroxyphenyl)prop-2-enoate; cis-2-Hydroxycinnamate; cis-2-coumarate; cis-2-hydroxycinnamate; coumarinate; coumarinic acid

KEGG C05838; MetaCyc CPD-7418; ChEBI 47921; BiGG 2coum

Formed in:
- H2O + Rattex => H+ + 2-Coumarinate (rxn03403)
- Rattex => 2-Coumarinate (rxn30941)
Consumed in:
- D-Glucose + 2-Coumarinate => H2O + beta-D-Glucosyl-2-coumarinate (rxn03402, EC 3.2.1.21)
- beta-D-Glucose + 2-Coumarinate => H2O + beta-D-Glucosyl-2-coumarinate (rxn15505, EC 3.2.1.21)
- 2-Coumarinate + alpha-D-Glucose => H2O + beta-D-Glucosyl-2-coumarinate (rxn15506, EC 3.2.1.21)